RSAD2: innate immunity interactions
Curated in InnateDB. Organism: Homo sapiens.

RSAD2 interacts with CDK9 (physical association; RSAD2 dna). chromatin immunoprecipitation assay, epithelial cell of lung, lung adenocarcinoma cell line, PMID 23596302
RSAD2 interacts with IRF3 (physical association; RSAD2 dna). chromatin immunoprecipitation assay, epithelial cell of lung, lung adenocarcinoma cell line, PMID 23596302
RSAD2 interacts with POLR2F (transcriptional regulation; RSAD2 dna). chromatin immunoprecipitation assay, lymphocyte, Burkitt lymphoma cell line, PMID 23994473
RSAD2 interacts with ZBTB16 (physical association; RSAD2 dna). chromatin immunoprecipitation assays, monocyte, histiocytic lymphoma cell, PMID 19523849
RSAD2 physically interacts with IRF9 (physical interaction; RSAD2 dna). affinity chromatography technology, kidney cell line, PMID 16849320
RSAD2 physically interacts with PRDM1 (physical interaction; RSAD2 dna). affinity chromatography technology, kidney cell line, PMID 16849320
RSAD2 physically interacts with STAT1 (physical interaction; RSAD2 dna). affinity chromatography technology, kidney cell line, PMID 16849320